A KEGG ortholog group

Pathways:
  Viral genome structure (map03230)
  Viral replication (map03240)
  Virion - Hepatitis viruses (map03272)
  Hepatitis B (map05161)

Networks:
  Hepatitis B virus (HBV) (nt06162)
  Hepatocellular carcinoma (nt06263)
  TLR signaling (nt06517)
  HBV pol to TLR3-IRF3 signaling pathway (N00552)
  HBV pol to IFN signaling pathway (N00558)

Functional classification:
  KEGG Orthology (KO) > Brite Hierarchies > Viral protein families > Viral proteins
  Enzymes > 2. Transferases > 2.7  Transferring phosphorus-containing groups > 2.7.7  Nucleotidyltransferases > 2.7.7.7  DNA-directed DNA polymerase
  Enzymes > 2. Transferases > 2.7  Transferring phosphorus-containing groups > 2.7.7  Nucleotidyltransferases > 2.7.7.49  RNA-directed DNA polymerase
  Enzymes > 3. Hydrolases > 3.1  Acting on ester bonds > 3.1.26  Endoribonucleases producing 5'-phosphomonoesters > 3.1.26.4  ribonuclease H
  Viral proteins > dsDNA-RT viruses > Hepatitis B virus
  DNA polymerases [br01612.html] > DNA polymerases in prokaryotes, eukaryotes and viruses

This ortholog is Hepadnaviridae DNA polymerase / reverse transcriptase / ribonuclease H.
KEGG ortholog K21037
Symbol: P
EC: 2.7.7.7, 2.7.7.49, 3.1.26.4

Cross-references:
  GO: 0003887 0003964 0004523

References:
  Radziwill G et al. Mutational analysis of the hepatitis B virus P gene product: domain structure and RNase H activity. J Virol 64:613-20 (1990) PMID:2153228
  Unchwaniwala N et al. Hepatitis B Virus Polymerase Localizes to the Mitochondria, and Its Terminal Protein Domain Contains the Mitochondrial Targeting Signal. J Virol 90:8705-19 (2016) doi:10.1128/JVI.01229-16
